beta-Colubrine
KEGG compound C22930
Also called: 10-Methoxystrychnine

## Properties
- Formula: C22H24N2O3
- Exact mass: 364.1787
- Mol weight: 364.44

## Reactions
- 10-Hydroxystrychnine + S-Adenosyl-L-methionine <=> beta-Colubrine + S-Adenosyl-L-homocysteine (R13339, EC 2.1.1.397)
- beta-Colubrine + [Reduced NADPH---hemoprotein reductase] + Oxygen <=> 11-Demethylbrucine + [Oxidized NADPH---hemoprotein reductase] + H2O (R13340, EC 1.14.14.190)

## Pathways
- Indole alkaloid biosynthesis (map00901)
- Metabolic pathways (map01100)
- Biosynthesis of secondary metabolites (map01110)

## Cross-references
- CAS: 509-36-4
- PubChem: 497620281
